RAB3D
Organism: Homo sapiens
Identifier: O95716
Protein name: Ras-related protein Rab-3D

Regulation collected from pathway and interaction resources:
- AKT1 (RAC-alpha serine/threonine-protein kinase) acts on RAB3D [HPRD, PhosphoPoint; PMID 11903042]
- AKT2 (RAC-beta serine/threonine-protein kinase) acts on RAB3D [HPRD, PhosphoPoint; PMID 11903042]
- AR (Androgen receptor) regulates transcription of RAB3D [HTRIdb; PMID 20610535]
- BHLHA15 (Class A basic helix-loop-helix protein 15) induces transcription of RAB3D [ExTRI, IntAct, NTNU.Curated, DoRothEA confidence D; PMID 20038531]
- hsa-miR-661 targets the mRNA of RAB3D [miRTarBase; PMID 32154171]
- Binding partners, no direction known: RAB3IP [HPRD, HuRI, SPIKE; PMID 7532276, 16189514]

Intercellular roles and location: intracellular, plasma membrane